Phosphatidylethanolamine biosynthesis in Magnetococcus marinus (strain ATCC BAA-1437 / JCM 17883 / MC-1)

Class: Phospholipid metabolism

Sub-pathway: phosphatidylethanolamine from CDP-diacylglycerol
Step 2 of 2: Phosphatidylserine decarboxylase proenzyme, gene psd (Mmc1_0901), UniProt A0L627, EC 4.1.1.65
  a 1,2-diacyl-sn-glycero-3-phospho-L-serine + H(+) = a 1,2-diacyl-sn-glycero-3-phosphoethanolamine + CO2 [RHEA:20828]
  Cofactors: pyruvate
  Location: Cell membrane; Peripheral membrane protein
  Function: Catalyzes the formation of phosphatidylethanolamine (PtdEtn) from phosphatidylserine (PtdSer).
  Evidence for the pathway: by sequence model
